RPL35A: innate immunity interactions
Curated in InnateDB. Organism: Homo sapiens.

- RAD21 interacts with RPL35A (physical association). two hybrid, PMID 22145905